Fatty acid biosynthesis in Pongo abelii (Sumatran orangutan) (Pongo pygmaeus abelii)

Class: Lipid metabolism

Member: Very-long-chain (3R)-3-hydroxyacyl-CoA dehydratase 2, gene HACD2, UniProt Q5RBK3, EC 4.2.1.134
  a very-long-chain (3R)-3-hydroxyacyl-CoA => a very-long-chain (2E)-enoyl-CoA + H2O [RHEA:45812]
  (3R)-hydroxyhexadecanoyl-CoA => (2E)-hexadecenoyl-CoA + H2O [RHEA:39159]
  (3R)-hydroxyoctadecanoyl-CoA => (2E)-octadecenoyl-CoA + H2O [RHEA:39155]
  (3R)-hydroxyeicosanoyl-CoA => (2E)-eicosenoyl-CoA + H2O [RHEA:39175]
  (3R)-hydroxydocosanoyl-CoA => (2E)-docosenoyl-CoA + H2O [RHEA:39187]
  (3R)-hydroxytetracosanoyl-CoA => (2E)-tetracosenoyl-CoA + H2O [RHEA:39199]
  (3R)-hydroxyhexacosanoyl-CoA => (2E)-hexacosenoyl-CoA + H2O [RHEA:39211]
  Location: Endoplasmic reticulum membrane; Multi-pass membrane protein
  Evidence for the pathway: by similarity
Member: Very-long-chain (3R)-3-hydroxyacyl-CoA dehydratase 3, gene HACD3, UniProt Q5NVQ2, EC 4.2.1.134
  a very-long-chain (3R)-3-hydroxyacyl-CoA => a very-long-chain (2E)-enoyl-CoA + H2O [RHEA:45812]
  (3R)-hydroxyhexadecanoyl-CoA => (2E)-hexadecenoyl-CoA + H2O [RHEA:39159]
  Location: Endoplasmic reticulum membrane; Multi-pass membrane protein
  Function: Catalyzes the third of the four reactions of the long-chain fatty acids elongation cycle. This endoplasmic reticulum-bound enzymatic process, allows the addition of two carbons to the chain of long- and very long-chain fatty acids/VLCFAs per cycle. This enzyme catalyzes the dehydration of the 3-hydroxyacyl-CoA intermediate into trans-2,3-enoyl-CoA, within each cycle of fatty acid elongation. Thereby, it participates in the production of VLCFAs of different chain lengths that are involved in multiple biological processes as precursors of membrane lipids and lipid mediators. Involved in Rac1-signaling pathways leading to the modulation of gene expression.
  Evidence for the pathway: by similarity
Member: Peroxisomal trans-2-enoyl-CoA reductase, gene PECR, UniProt Q5RCH8, EC 1.3.1.38
  a (2E)-enoyl-CoA + NADPH + H(+) => a 2,3-saturated acyl-CoA + NADP(+) [RHEA:33763]
  (2E)-hexenoyl-CoA + NADPH + H(+) => hexanoyl-CoA + NADP(+) [RHEA:44956]
  (2E)-octenoyl-CoA + NADPH + H(+) => octanoyl-CoA + NADP(+) [RHEA:44952]
  (2E)-decenoyl-CoA + NADPH + H(+) => decanoyl-CoA + NADP(+) [RHEA:44960]
  (2E)-dodecenoyl-CoA + NADPH + H(+) => dodecanoyl-CoA + NADP(+) [RHEA:44964]
  (2E)-tetradecenoyl-CoA + NADPH + H(+) => tetradecanoyl-CoA + NADP(+) [RHEA:44968]
  Location: Peroxisome
  Function: Participates in chain elongation of fatty acids. Catalyzes the reduction of trans-2-enoyl-CoAs of varying chain lengths from 6:1 to 16:1, having maximum activity with 10:1 CoA. Has no 2,4-dienoyl-CoA reductase activity.
  Evidence for the pathway: by similarity
